CellML model, repository ModelEngineering/ExplorerSB: Na/Ca Exchange in Models for Pancreatic Beta-Cells

Publication: PMID 10388739

This CellML model represents Model II from the published paper. The CellML matches the published equations and the model runs in OpenCell and COR but it does not replicate the published results.
ABSTRACT: In the presence of an insulinotropic glucose concentration, beta-cells, in intact pancreatic islets, exhibit periodic bursting electrical activity consisting of an alternation of active and silent phases. The fraction of time spent in the active phase over a period is called the plateau fraction and is correlated with the rate of insulin release. However, the mechanisms that regulate the plateau fraction remain unclear. In this paper we investigate the possible role of the plasma membrane Na+/Ca2+ exchange of the beta-cell in controlling the plateau fraction. We have extended different single-cell models to incorporate this Ca2+-activated electrogenic Ca2+ transporter. We find that the Na+/Ca2+ exchange can provide a physiological mechanism to increase the plateau fraction as the glucose concentration is raised. In addition, we show theoretically that the Na+/Ca2+ exchanger is a key regulator of the cytoplasmic calcium concentration in clusters of heterogeneous cells with gap-junctional electrical coupling.
The original paper reference is cited below:
Effect of Na/Ca Exchange on Plateau Fraction and [Ca2+]i in Models for Bursting in Pancreatic Beta-Cells, David Gall and Isabella Susa, 1999, Biophysical Journal, 77, 45-53. PubMed ID: 10388739

Component membrane
  values: V = -76 millivolt, Cm = 5310 femtoF
  d(V)/dtime = (-(i_K + i_Ca + i_slow + i_Na_Ca)) / Cm
Component rapidly_activating_K_current
  values: V_K = -75 millivolt, g_K = 2700 picoS
  i_K = g_K * n * (V - V_K)
Component rapidly_activating_K_current_n_gate
  values: n = 0.1, lamda = 1, tau_n = 20 millisecond, V_n = -16 millivolt, S_n = 5.6 millivolt
  d(n)/dtime = lamda * (n_infinity - n) / tau_n
  n_infinity = 1 / (1 + exp((V_n - V) / S_n))
Component calcium_current
  values: V_Ca = 25 millivolt, g_Ca = 1000 picoS
  i_Ca = g_Ca * m_infinity * (V - V_Ca)
Component calcium_current_m_gate
  values: V_m = -20 millivolt, S_m = 12 millivolt
  m_infinity = 1 / (1 + exp((V_m - V) / S_m))
Component slow_K_current
  values: g_s = 200 picoS
  i_slow = g_s * s * (V - V_K)
Component slow_K_current_s_gate
  values: s = 0.1, tau_s = 12000 millisecond, V_s = -52 millivolt, S_s = 10 millivolt, R_s = 0.58
  d(s)/dtime = (S_V_R_s - s) / tau_s
  S_V_R_s = s_infinity + R_s
  s_infinity = 1 / (1 + exp((V_s - V) / S_s))
Component Na_Ca_exchanger_current
  values: g_Na_Ca = 350 picoS, K_1_2 = 1.5 micromolar, RT_F = 26.54 millivolt, nH = 5
  i_Na_Ca = g_Na_Ca * Ca_i^nH / (K_1_2^nH + Ca_i^nH) * (V - V_Na_Ca)
  V_Na_Ca = RT_F * 3 * ln(Na_o / Na_i - ln(Ca_o / Ca_i))
Component ionic_concentrations
  values: Ca_i = 0.52 micromolar, Ca_o = 2600 micromolar, Na_i = 10 millimolar, Na_o = 140 millimolar, Ca_ret = 0.7 micromolar, f = 0.02, k_Ca = 0.64 per millisecond, k_rel = 0.0006 per millisecond, k_pump = 0.2 per millisecond, alpha = 6e-05 mole per microlitre coulomb
  d(Ca_i)/dtime = f * ((-alpha) * (i_Ca - 2 * i_Na_Ca) - k_Ca * Ca_i) + k_rel * (Ca_ret - Ca_i) - k_pump * Ca_i
  d(Ca_ret)/dtime = (-k_rel) * (Ca_ret - Ca_i) + k_pump * Ca_i